Intracellular Signalling Through Adenosine Receptor A2a and Adenosine
Source: PathBank, through Pathway Commons. Organism: Homo sapiens.
The pairs below are inferred automatically from reactions and complexes. Any citations are for those, not for the pair itself.

Network:
- ADCY2 changes the state of PRKAR1A, PRKAR1B, PRKAR2A, PRKAR2B [PMID 1677768, 2001286, 2114169, 3104109, 6328915, 7589461 and 23 more].
- GNAS changes the state of PRKAR1A, PRKAR1B [PMID 1677768, 2001286, 2114169, 3104109, 6328915, 7589461 and 26 more]; PRKAR2A, PRKAR2B [PMID 1677768, 2001286, 2114169, 3104109, 6328915, 7589461 and 23 more].
- ATP is consumed under control of ADCY2 [PMID 7814360, 12834807, 14734786]; GNAS.
- ATP is used to produce 3',5'-cyclic AMP [PMID 6285339, 7814360, 12724328, 12834807, 14734786, 15521361]; diphosphate(4-).
- ADCY2 controls production of 3',5'-cyclic AMP [PMID 7814360, 12834807, 14734786]; diphosphate(4-).
- GNAS controls production of 3',5'-cyclic AMP [PMID 11895442, 12724320, 15598656]; diphosphate(4-).
- Each of MAPK1, MAPK11, MAPK8, PPP1CA, PRKACB controls production of phosphate(3-).
- Each of ADORA2A, ADORA2B controls transport of the chemical adenosine.
- PRKACB controls transport of the chemical 3',5'-cyclic AMP.
- Found in complexes with one another: GNAS, GNB1, GNGT1 [PMID 9739091, 15782186, 25733868].

Genes (15): ADCY2, ADORA2A, ADORA2B, GNAS, GNB1, GNGT1, MAPK1, MAPK11, MAPK8, PPP1CA, PRKACB, PRKAR1A, PRKAR1B, PRKAR2A, PRKAR2B
Small molecules (5): 3',5'-cyclic AMP; ATP; adenosine; diphosphate(4-); phosphate(3-)